BL0185 regulon
Bifidobacterium dentium Bd1, RegPrecise 3

Biological process: Carbohydrate metabolism
Regulator family: LacI
Regulator locus tag: BDP_0238
Regulog: BL0185 - Bifidobacteriaceae
Regulator type: Transcription factor
Size: 8 genes in 4 operons
Method: comparative genomics reconstruction; positions are relative to the first gene's start codon

Regulated operons:
- BDP_0236. Sites: CATTTACAACGATGTACTAT at -83 (score 5.4); ATATTACAACGTTGTACAAA at -58 (score 6.1). Genes: BDP_0236: Glycoside hydrolase, family 43.
- BDP_0237-BL0185. Sites: TTTGTACAACGTTGTAATAT at -69 (score 6.1); ATAGTACATCGTTGTAAATG at -44 (score 5.4). Genes: BDP_0237: Glycoside hydrolase, family 43; BL0185 (BDP_0238): Transcriptional regulator of carbohydrate utilization, LacI family.
- BDP_0240-BDP_0241-BDP_0242-BDP_0243. Site: TTTGTACAACGATAGAAAAA at -170 (score 5.9). Genes: BDP_0240: ABC-type sugar transporter, sugar-binding component; BDP_0241: ABC-type sugar transporter, permease component; BDP_0242: ABC-type sugar transporter, permease component; BDP_0243: Glycosyl hydrolase family 43.
- abfA2. Sites: TTTGTACAACGATGTAATAG at -73 (score 5.9); TATATTCAACGTTGTAAATT at -50 (score 4.5). Genes: abfA2 (BDP_0239): Alpha-L-arabinofuranosidase.
